NLRP4: innate immunity interactions
Curated in InnateDB. Organism: Homo sapiens.

- BECN1 interacts with NLRP4 (physical association). anti bait coimmunoprecipitation, epithelial cell, cervical cancer cell line, PMID 21209283
- NLRC4 interacts with NLRP4 (physical association; NLRC4 dna). anti tag coimmunoprecipitation, kidney cell line, PMID 15107016; coimmunoprecipitation, PMID 15107016
- SUGT1 physically interacts with NLRP4 (physical interaction). anti tag coimmunoprecipitation, kidney cell line, PMID 17420470; anti tag coimmunoprecipitation, kidney cell line, PMID 17435760